Caption: Proposed models for the role of exosomal miR-21 in CRC development. (a) Fibroblast-derived exosomes have an effect on CRC cells. The internalization of normal fibroblast- (NOF-) derived exosomes into CRC cells leads to an increase of cellular miR-21 and to the activation of phospho-Erk/Akt pathway, leading to oxaliplatin resistance. (b) CRC cells release miR-21-containing exosomes that are able to inhibit endothelial progenitor cell (EPC) IL6R mRNA transcription, leading to a reduced migration, proliferation, and invasion and favoring thrombosis in CRC. (c) Cancer-associated fibroblasts (CAFs) secrete miR-21-overexpressing exosomes which increase liver metastases. Tumor-associated macrophages (TAMs) also release miR-21-containing exosomes that can negatively regulate BRG1 mRNA in CRC cells and lead to an increased migration and proliferation.
Paper: Exosomal miRNA: Small Molecules, Big Impact in Colorectal Cancer. Valentin Vautrot, et al. J Oncol. 2019;2019:8585276. PMC6815599, F2
Pathway figure: Proposed models for the role of exosomal miR-21 in CRC development
